Curated chemical-gene interactions, Comparative Toxicogenomics Database
Organism: Rattus norvegicus

Interactions in context:
- 1,3-dipropyl-8-cyclopentylxanthine inhibits the reaction [[the compound co-treated with 4-nitrobenzylthioinosine] inhibits the reaction [Phenylephrine results in increased expression of NPPA mRNA]] (PMID 19966059)
- 2,3-diethyl-4,5-dipropyl-6-phenylpyridine-3-thiocarboxylate-5-carboxylate inhibits the reaction [[the compound co-treated with 4-nitrobenzylthioinosine] inhibits the reaction [Phenylephrine results in increased expression of NPPA mRNA]] (PMID 19966059)
- 8-(3-chlorostyryl)caffeine inhibits the reaction [[the compound co-treated with 4-nitrobenzylthioinosine] inhibits the reaction [Phenylephrine results in increased expression of NPPA mRNA]] (PMID 19966059)
- 8-(4-sulfophenyl)theophylline inhibits the reaction [[the compound co-treated with 4-nitrobenzylthioinosine] inhibits the reaction [Phenylephrine results in increased expression of NPPA mRNA]] (PMID 19966059)
- [the compound co-treated with 4-nitrobenzylthioinosine] inhibits the reaction [Phenylephrine results in increased expression of NPPA mRNA] (PMID 19966059)

Effects on cell and tissue processes:
- the compound promotes the reaction [Oxygen deficiency results in increased vasodilation], in Brain, Arterioles (PMID 8436613)
- the compound results in increased vasodilation, in Brain, Arterioles (PMID 8436613)
- Theophylline inhibits the reaction [the compound promotes the reaction [Oxygen deficiency results in increased vasodilation]], in Brain, Arterioles (PMID 8436613)

Compound: 9-(2-hydroxy-3-nonyl)adenine (MeSH C010192)
